Organism: Escherichia coli K-12 MG1655
Source: RegulonDB 14.5
Location: 1260928-1263500, reverse strand
Promoter sequences: the transcription start is the capital letter

Genes in order:
1. lolB (b1209): outer membrane lipoprotein LolB
2. ispE (b1208): 4-(cytidine 5'-diphospho)-2-C-methyl-D-erythritol kinase
3. prs (b1207): ribose-phosphate diphosphokinase

Transcription units:
- lolB, ispE, prs, from promoter lolBp (sigma28), start -56 from lolB, sequence ttgccgaaagccgttagattctggcaattaagacaacttgaacatagacgatagcggacgGtaacgctagcattaagggtt; ends at a mapped terminator. Weak evidence, PMID 7679718.
- prs, from promoter prsp (sigma70), start -302 from prs, sequence tcgcaagaaaacgttttcgcgaggttgatgcggtgctttcctggctgttagaatacgcccCgtcgcgcctgactgggacag; repressed by PurR-hypoxanthine; ends at a mapped terminator. Unrated evidence, PMID 8388874.

Operon: lolB-ispE-prs
